microRNA: hsa-miR-107
Species: Homo sapiens
Database: miRTarBase
Content: experimentally tested microRNA to target interactions; genes are those of the organism named

Repressed targets with strong evidence (45):
- SALL4 (spalt like transcription factor 4): Immunofluorescence, Luciferase reporter assay, qRT-PCR, Western blot (site AAUCACGAUUGUUGCUAUGCUGCU, AAUCACGAUUGUUGCUAACGACGU); PMID 23811124
- BACE1 (beta-secretase 1): Western blot, Northern blot, Luciferase reporter assay, Reporter assay (site AAUUUAAGUCGGGAAAUUCUGCUGCUUGA, AUUCCCACUGCACUUGGUGCUGCUUUGGC); Western blot;Microarray; Western blot, Northern blot, Luciferase reporter assay, Other, Western blot;Microarray, Reporter assay, qrt-pcr; PMID 18234899, 20489155, 32674073
- ARNT (aryl hydrocarbon receptor nuclear translocator): qRT-PCR, Luciferase reporter assay, Western blot, Northern blot, Reporter assay;Western blot (site ACTTGGCCATAAAGATAATGCTGCA, ACTTGGCCATAAAGATATTCCAGGA); PMID 20308559
- TRIAP1 (TP53 regulated inhibitor of apoptosis 1): Luciferase reporter assay, Western blotting, qRT-PCR; PMID 31934005
- SH3GL2 (SH3 domain containing GRB2 like 2, endophilin A1): Luciferase reporter assay (site AUGCUGC, CGATCTA); PMID 27038654
- GRN (granulin precursor): Microarray, Western blot; Reporter assay;Western blot;Microarray; PMID 20884628, 20489155
- DKK1 (dickkopf Wnt signaling pathway inhibitor 1): Luciferase reporter assay, Western blotting, qRT-PCR (site UUAUUUUUCUAAAGGUGCUGCAC); PMID 34234100
- HMGA2 (high mobility group AT-hook 2): Luciferase reporter assay, qRT-PCR, Western blot; PMID 27773820
- CYP2C8 (cytochrome P450 family 2 subfamily C member 8): qRT-PCR, Western blot (site AACACTTGTATTAATTGCTGCAT); PMID 22723340
- FOXO1 (forkhead box O1): Luciferase reporter assay, qRT-PCR, Western blot (site UACGGUACCCGAACUCCCGAUAGC); PMID 24374340
- VEGFA (vascular endothelial growth factor A): ELISA, Luciferase reporter assay (site GGGGAGCTTCAGGACATTGCTGTG); PMID 18320040
- AXIN2 (axin 2): Luciferase reporter assay; PMID 21501592
- FOXP1 (forkhead box P1): Luciferase reporter assay, Western blotting, qRT-PCR (site UCAAAAAGGUCCCAAAUGCUGCA); PMID 34234100
- LATS2 (large tumor suppressor kinase 2): Luciferase reporter assay, qRT-PCR, Western blot (site UAACUUUGACAAAUCAUGCUGCU, UAACUUUGACAAAUCAACCACGU); PMID 25824045
- SIAH1 (siah E3 ubiquitin protein ligase 1): Luciferase reporter assay, qRT-PCR, Western blot; PMID 25851994
- CDK8 (cyclin dependent kinase 8): Luciferase reporter assay, qRT-PCR, Western blot (site CAUGCACUGUUGCGAAUGCUGCA); PMID 25163571
- RAD51 (RAD51 recombinase): Luciferase reporter assay (site UUAAAAACCUUAAG--UGCUGCA, CACAGGCGAAAGAGGAUGCUGCA); PMID 24088786
- NOTCH2 (notch receptor 2): Luciferase reporter assay, qRT-PCR, Western blot; Western blot (site aacugauuuuguaaaugcugcu); qRT-PCR, Western blot; PMID 23299462, 23220650, 23572380
- CAV1 (caveolin 1): Luciferase reporter assay, Microarray, qRT-PCR, Western blot; PMID 25407491
- DICER1 (dicer 1, ribonuclease III): Luciferase reporter assay, qRT-PCR (site AAAUAUUUACCAUCACAUGCUGCAG); Luciferase reporter assay, qRT-PCR, Western blot (site 5'UGAUGCUUGUGAAUGCUGC3'); PMID 20603000, 21029372
- SERPINB5 (serpin family B member 5): Immunoprecipitaion, Luciferase reporter assay, Microarray, qRT-PCR, Western blot (site 5'AAUCAACACCUUAAUAUGCUGCA3', 5'AATCAACACCTTAATGGCGGCGG3'); ChIP-seq, Immunohistochemistry, Luciferase reporter assay, qRT-PCR, Western blot; PMID 26296971, 27409165
- CAB39 (calcium binding protein 39): PAR-CLIP, luciferasereporterassay, westernblotting, qrt-pcr, microarray (site AATGTCCTGTTCCTTAATGCTGCA); PAR-CLIP, luciferasereporterassay, westernblotting, qrt-pcr, microarray; PMID 31919406, 32527986
- JAK1 (Janus kinase 1): Luciferase reporter assay, qRT-PCR, Western blot, Coimmunoprecipitation, Chromatin immunoprecipitation, Immunofluorescence microscopy (site GUGGAAUAGAUAAUUUGCUGCAU); PMID 24429361
- LIN28A (lin-28 RNA binding posttranscriptional regulator A): Flow, qRT-PCR, Western blot; PMID 26636340
- CASP3 (caspase 3): Luciferase reporter assay, Western blotting, qRT-PCR, Flow cytometry, ELISA (site UUUUGACCUACUCUCAUGCUGCA); PMID 38828010
- MYB (MYB proto-oncogene, transcription factor): Luciferase reporter assay, Western blot (site GGUCUUAGCCUGUAGACAUGCUGCU); PMID 18818396
- IL6 (interleukin 6): Luciferase reporter assay, qRT-PCR, Western blot, Coimmunoprecipitation, Chromatin immunoprecipitation, Immunofluorescence microscopy (site GCAAAAGAUGCUUCUCACUGCCA); PMID 24429361
- FOXJ3 (forkhead box J3): Luciferase reporter assay, Western blotting, qRT-PCR; PMID 32305992
- HIF1A (hypoxia inducible factor 1 subunit alpha): qRT-PCR, Luciferase reporter assay, Western blot, Northern blot (site ACTTGGCCATAAAGATAATGCTGCA); qRT-PCR, Luciferase reporter assay, Western blot, Northern blot, Other; PMID 20308559, 32085620
- DAPK1 (death associated protein kinase 1): Luciferase reporter assay, Western blot (site ATCCTTCCCTTTGGAGATGCTGAG, ATCCTTCCCTTTGGAGgcatgtAG); PMID 22593189
- SNCG (synuclein gamma): Luciferase reporter assay, qRT-PCR, Western blot (site CUUCUGACCCCACUUAUGCUGCU); PMID 24040069
- CHRM1 (cholinergic receptor muscarinic 1): Luciferase reporter assay; PMID 23423139
- PLAG1 (PLAG1 zinc finger): Luciferase reporter assay; PMID 19692702
- NF1 (neurofibromin 1): Luciferase reporter assay, qRT-PCR, Western blot; PMID 27827403
- CDC42 (cell division cycle 42): Luciferase reporter assay, qRT-PCR, Western blot; PMID 28393193
- CDK6 (cyclin dependent kinase 6): Western blot (site UUUUUCUAACCUUGAAUGCUGCC, UGGCCCCAGUUAAAACACACAUACCCUCUCUGCUGCUU); Flow, Immunoblot, Microarray, qRT-PCR, Western blot (site UUUUUCUAACCUUGAAUGCUGCC); Luciferase reporter assay, Microarray, Western blot, qRT-PCR; Western blot;qRT-PCR; Western blot (site uuuuucuaaccuugaaugucgcc); Luciferase reporter assay, qRT-PCR, Western blot (site gagaAGCUGCUGACCAAUUGUGCUGCc, uucUAACCUUGAAUGCUGCc); PMID 19407485, 19688090, 20833636, 21264532, 23220650, 28393193
- FBXW7 (F-box and WD repeat domain containing 7): Luciferase reporter assay, Microarray, Northern blot, Western blot; PMID 20042474
- CPEB1 (cytoplasmic polyadenylation element binding protein 1): qRT-PCR, Western blot (site ACUCGUAAAUUUAUGCUGCUAUAGCUUUUAGGUUGCUGCAUGCAAGGCAUG, ACUCGUAAAUUUUACGCGUAUAGCUUUAGGUUGCUGCAUGCAAGGCAUG); PMID 26497556
- CHGA (chromogranin A): Immunoblot, Luciferase reporter assay; PMID 25392232
- PRKCE (protein kinase C epsilon): Luciferase reporter assay, qRT-PCR, Western blot (site AGCAGCAUUGUACAGGGCUAUCA, AGUUGGACUUUGCCGTACGACGA); PMID 22158047
- NFIA (nuclear factor I A): Luciferase reporter assay, Microarray, qRT-PCR, Reporter assay;Other (site AAGUUUUGAAAUGCUGCA); PMID 17260024
- TGFBR3 (transforming growth factor beta receptor 3): PAR-CLIP, luciferasereporterassay, westernblotting, qrt-pcr (site GCCAGTTTTTAAAATGCTGCT); PMID 34010341
- AGO1 (argonaute RISC component 1): Immunohistochemistry, Immunoprecipitaion, Luciferase reporter assay, Northern blot, qRT-PCR, Western blot (site TGCCTTCCCTGTAACGGTAATGCTGCA); Other, Immunohistochemistry, Immunoprecipitaion, Luciferase reporter assay, Northern blot, qRT-PCR, Western blot; PMID 23426184, 20042474
- CLOCK (clock circadian regulator): Western blot, Luciferase reporter assay; PMID 25522185
- KLF4 (KLF transcription factor 4): Luciferase reporter assay, Western blot (site AAATAGCCTAAATGATGGTGCT, CCAAAGTTTTCAAACTGCTGCA); Luciferase reporter assay, Western blot, qrt-pcr; PMID 22593189, 32674073

Tested and not found to be a functional target (2):
- PTEN (phosphatase and tensin homolog): Western blot; PMID 22593189
- SAT1 (spermidine/spermine N1-acetyltransferase 1): Microarray; PMID 20489155

Weak evidence from CLASH, PMID 23622248 (25):
ADD2 ATXN1L BABAM1 C21orf58 COPS7A DHX16 GANAB GNS GPHRB MRPL12 MRPL2 PCSK5 PHGDH PSMB6 PTGR3 RPAIN RPSA SLX9 SNX8 TCF19 TM9SF1 TMEM87A TUBA1B TUBB WDR6

Weak evidence from Flow, Immunoblot, Microarray, qRT-PCR, PMID 19688090 (4):
RAB1B, CDCA4, CRKL, CCNE1

Weak evidence from HITS-CLIP, PMID 19536157 (5):
SYNRG, ZCCHC14, ADORA3, CKMT1A, CYSLTR2

Weak evidence from HITS-CLIP, PMID 23313552 (4):
SLCO3A1, TK1, RPS24, ANKFY1

Weak evidence from HITS-CLIP, PMID 23706177 (2):
- GLP2R (glucagon like peptide 2 receptor)
- RS1 (retinoschisin 1)

Weak evidence from HITS-CLIP, PMID 23824327 (11):
BTLA, CYRIA, FAM9C, GABRB1, GCC1, GPRC5A, KDELR1, LINC02907, NACC2, TNRC6B, TULP4

Weak evidence from HITS-CLIP, PMID 27418678 (1):
- ZNF284 (zinc finger protein 284)

Weak evidence from Microarray, PMID 20489155 (8):
CSNK1G2 GUCD1 IER3IP1 INSIG1 METRNL NINJ1 RPL27 ZDHHC4

Weak evidence from PAR-CLIP, HITS-CLIP, PMID 21572407 (3):
MIS18BP1, SOWAHC, UBR3

Weak evidence from PAR-CLIP, PMID 20371350 (29):
LBR HPRT1 MTMR3 HNRNPA2B1 SLC30A7 TWF1 CPEB3 CDADC1 YWHAH SETD1B NUS1 PPP1R16B TTLL5 POLDIP2 GNG12 FGF2 ZNF680 DEPDC1B RAMAC HIC2 N4BP1 CDK1 MTFR1L CCNT1 SLC28A1
CAPZA2 SMARCA5 NUP50 TSC22D2

Weak evidence from PAR-CLIP, PMID 21572407 (70):
- TM7SF3 (transmembrane 7 superfamily member 3)
- CNNM2 (cyclin and CBS domain divalent metal cation transport mediator 2)
- ZNF585B (zinc finger protein 585B)
- VCAN (versican)
- ZDHHC16 (zDHHC palmitoyltransferase 16)
- SALL1 (spalt like transcription factor 1)
- EIF1AX (eukaryotic translation initiation factor 1A X-linked)
- ASH1L (ASH1 like histone lysine methyltransferase)
- BAZ2A (bromodomain adjacent to zinc finger domain 2A)
- PPP2R5C (protein phosphatase 2 regulatory subunit B'gamma)
- EML4 (EMAP like 4)
- NPY4R (neuropeptide Y receptor Y4)
- HCFC2 (host cell factor C2)
- NUCKS1 (nuclear casein kinase and cyclin dependent kinase substrate 1)
- SUN2 (Sad1 and UNC84 domain containing 2)
- FGFRL1 (fibroblast growth factor receptor like 1)
- LRIF1 (ligand dependent nuclear receptor interacting factor 1)
- NUMB (NUMB endocytic adaptor protein)
- TJP1 (tight junction protein 1)
- TMEM170A (transmembrane protein 170A)
- ZNF449 (zinc finger protein 449)
- YRDC (yrdC N6-threonylcarbamoyltransferase domain containing)
- CCDC83 (coiled-coil domain containing 83)
- FOXC1 (forkhead box C1)
- ACTR2 (actin related protein 2)
- GNAT1 (G protein subunit alpha transducin 1)
- ARIH1 (ariadne RBR E3 ubiquitin protein ligase 1)
- FYRD1 (FYRN and FYRC domains INO80 complex interactor 1)
- ENTPD1 (ectonucleoside triphosphate diphosphohydrolase 1)
- ATP13A3 (ATPase 13A3)
- ZNF100 (zinc finger protein 100)
- DUSP14 (dual specificity phosphatase 14)
- AMOT (angiomotin)
- TARBP2 (TARBP2 subunit of RISC loading complex)
- YAF2 (YY1 associated factor 2)
- RAB10 (RAB10, member RAS oncogene family)
- ACVR2B (activin A receptor type 2B)
- RACGAP1 (Rac GTPase activating protein 1)
- ITGA2 (integrin subunit alpha 2)
- PPP6C (protein phosphatase 6 catalytic subunit)
- CDV3 (CDV3 homolog)
- ATG14 (autophagy related 14)
- SLAIN2 (SLAIN family member 2)
- RSL1D1 (ribosomal L1 domain containing 1)
- HDDC2 (HD domain containing 2)
- YIPF6 (Yip1 domain family member 6)
- ARGLU1 (arginine and glutamate rich 1)
- FCF1 (FCF1 rRNA-processing protein)
- RRAGC (Ras related GTP binding C)
- TAF13 (TATA-box binding protein associated factor 13)
- LUC7L (LUC7 like)
- DNAJC10 (DnaJ heat shock protein family (Hsp40) member C10)
- CLIP1 (CAP-Gly domain containing linker protein 1)
- DMPK (DM1 protein kinase)
- CDC42SE2 (CDC42 small effector 2)
- SSU72 (SSU72 homolog, RNA polymerase II CTD phosphatase)
- LIN7C (lin-7 cell polarity scaffold C)
- PAG1 (phosphoprotein membrane anchor with glycosphingolipid microdomains 1)
- UBE2B (ubiquitin conjugating enzyme E2 B)
- RUNX1T1 (RUNX1 partner transcriptional co-repressor 1)
- OTUD7B (OTU deubiquitinase 7B)
- B3GNT2 (UDP-GlcNAc:betaGal beta-1,3-N-acetylglucosaminyltransferase 2)
- PNISR (PNN interacting serine and arginine rich protein)
- ZBTB10 (zinc finger and BTB domain containing 10)
- PURB (purine rich element binding protein B)
- DECR1 (2,4-dienoyl-CoA reductase 1)
- FAM229B (family with sequence similarity 229 member B)
- GSG1 (germ cell associated 1)
- LCOR (ligand dependent nuclear receptor corepressor)
- AGO3 (argonaute RISC catalytic component 3)

Weak evidence from PAR-CLIP, PMID 22012620 (7):
MPDU1 DST DYRK2 ENPP2 EI24 MYBPC1 SNTB2

Weak evidence from PAR-CLIP, PMID 22100165 (1):
- ERN1 (endoplasmic reticulum to nucleus signaling 1)

Weak evidence from PAR-CLIP, PMID 22291592 (1):
CD180

Weak evidence from PAR-CLIP, PMID 23446348 (35):
DHX33, PPIG, EN2, RIMS3, TRIM35, MAP3K7, PPP6R3, GPCPD1, CSNK2A1, MRPL51, SLC2A3, RCC1, PAWR, PPP2CA, OGT, PER1, SRSF1, USP42, NNT, AGO2, PHKA1, ELK4, PRR14L, PPIL1, KIF23,
PDZD8, TRIQK, YTHDC1, PAFAH1B2, SMARCE1, MCM7, PIK3R1, ZNF273, G3BP2, ATG12

Weak evidence from PAR-CLIP, PMID 23592263 (22):
- ALDH3B1 (aldehyde dehydrogenase 3 family member B1)
- CALU (calumenin)
- CREBRF (CREB3 regulatory factor)
- DOCK11 (dedicator of cytokinesis 11)
- EFTUD2 (elongation factor Tu GTP binding domain containing 2)
- FURIN (furin, paired basic amino acid cleaving enzyme)
- GOLGA8B (golgin A8 family member B)
- HAPSTR1 (HUWE1 associated protein modifying stress responses)
- IDH3A (isocitrate dehydrogenase (NAD(+)) 3 catalytic subunit alpha)
- JOSD1 (Josephin domain containing 1)
- MPLKIP (M-phase specific PLK1 interacting protein)
- MT1E (metallothionein 1E)
- RAD21 (RAD21 cohesin complex component)
- REL (REL proto-oncogene, NF-kB subunit)
- RNF168 (ring finger protein 168)
- SEMA6A (semaphorin 6A)
- STK38 (serine/threonine kinase 38)
- STX6 (syntaxin 6)
- TBPL1 (TATA-box binding protein like 1)
- TM4SF1 (transmembrane 4 L six family member 1)
- UBE2Q1 (ubiquitin conjugating enzyme E2 Q1)
- ZBTB38 (zinc finger and BTB domain containing 38)

Weak evidence from PAR-CLIP, PMID 24398324 (19):
- ABCF2 (ATP binding cassette subfamily F member 2)
- ABL2 (ABL proto-oncogene 2, non-receptor tyrosine kinase)
- CSNK1G3 (casein kinase 1 gamma 3)
- DNAJA1 (DnaJ heat shock protein family (Hsp40) member A1)
- FZD6 (frizzled class receptor 6)
- IGSF3 (immunoglobulin superfamily member 3)
- L2HGDH (L-2-hydroxyglutarate dehydrogenase)
- ODF2L (outer dense fiber of sperm tails 2 like)
- ORC4 (origin recognition complex subunit 4)
- PLEKHA1 (pleckstrin homology domain containing A1)
- PLEKHF2 (pleckstrin homology and FYVE domain containing 2)
- POLD3 (DNA polymerase delta 3, accessory subunit)
- RBBP6 (RB binding protein 6, ubiquitin ligase)
- RPS6KB1 (ribosomal protein S6 kinase B1)
- RPSA2 (ribosomal protein SA 2)
- SREK1 (splicing regulatory glutamic acid and lysine rich protein 1)
- TSLIG3A (tRNA splicing ligase complex subunit 3A)
- VPS4A (vacuolar protein sorting 4 homolog A)
- ZNF606 (zinc finger protein 606)

Weak evidence from PAR-CLIP, PMID 26701625 (8):
ZNF623, GNAI3, RUSF1, NACC1, PEA15, LASP1, XPC, NRBP1

Weak evidence from PAR-CLIP, PMID 27292025 (2):
- MDM4 (MDM4 regulator of p53)
- PURA (purine rich element binding protein A)

Weak evidence from qRT-PCR, PMID 24302561 (1):
- OPRM1 (opioid receptor mu 1)
